Cystic fibrosis
KEGG disease H00218
Category: Respiratory system disease

Cystic fibrosis (CF) is an autosomal recessive disorder of the exocrine glands caused by mutation of CFTR gene which encodes an ABC transporter for salt homeostasis. CF is a common lethal single-gene disorder in Caucasians with an incidence of 1 in 1500 to 1 in 6500, whereas it is rare among Orientals (1:90000). The common clinical features are chronic pulmonary infection with Pseudomonas aeruginosa, respiratory distress, and pancreatic insufficiency. A part of patients with CF present with a gastrointestinal blockage known as meconium ileus.

Genes:
CFTR (CF transmembrane conductance regulator)
TGFB1 (transforming growth factor beta 1)
FCGR2A (Fc gamma receptor IIa)

Pathogens:
Pandoraea pnomenusa DSM 16536
Pandoraea apista TF81F4
Pandoraea fibrosis 6399

Pathways:
Osteoclast differentiation (hsa04380)
Gastric acid secretion (hsa04971)
Tight junction (hsa04530)
ABC transporters (hsa02010)
Integrin signaling (hsa04518)

Networks:
Efferocytosis (nt06535)
Integrin signaling (nt06548)

Drugs:
Chloramphenicol sodium succinate
Tobramycin
Acetylcysteine
Dornase alfa
Ivacaftor (CFTR mutation)
Lumacaftor and ivacaftor (CFTR F508del homozygous mutation)
Tezacaftor and ivacaftor (at least one mutation in CFTR)
Elexacaftor, ivacaftor and tezacaftor (CFTR F508del mutation)
Vanzacaftor, tezacaftor and deutivacaftor (another responsive mutation in CFTR)
Pancrelipase

Classification:
Human diseases in ICD-11 classification > 12 Diseases of the respiratory system > Certain lower respiratory tract diseases > CA25  Cystic fibrosis
Pathway-based classification of diseases > Cellular processes > nt06548  Integrin signaling
Pathway-based classification of diseases > Cellular processes > nt06535  Efferocytosis

Cross-references:
ICD-11: CA25
MeSH: D003550
OMIM: 219700

References:
Cheung JC and Deber CM. Misfolding of the cystic fibrosis transmembrane conductance regulator and disease. Biochemistry 47:1465-73 (2008) doi:10.1021/bi702209s
Gadsby DC et al. The ABC protein turned chloride channel whose failure causes cystic fibrosis. Nature 440:477-83 (2006) doi:10.1038/nature04712
Lyczak JB et al. Lung infections associated with cystic fibrosis. Clin Microbiol Rev 15:194-222 (2002) doi:10.1128/CMR.15.2.194–222.2002
Bremer LA et al. Interaction between a novel TGFB1 haplotype and CFTR genotype is associated with improved lung function in cystic fibrosis. Hum Mol Genet 17:2228-37 (2008) PMID:18424453 [CFTR TGFB1]
De Rose V et al. Fcgamma receptor IIA genotype and susceptibility to P. aeruginosa infection in patients with cystic fibrosis. Eur J Hum Genet 13:96-101 (2005) PMID:15367919 [FCGR2A]
